Transcription factor: MEF2C (myocyte enhancer factor 2C)
Species: Homo sapiens
Database: TRRUST v2
Content: regulatory links found by sentence-based text mining and checked by hand

Activated targets (2):
- CPT1B (carnitine palmitoyltransferase 1B): PMID 15356291
- MAPK7 (mitogen-activated protein kinase 7): PMID 11158308

Repressed targets (2):
- SOST (sclerostin): PMID 17696759
- NR4A1 (nuclear receptor subfamily 4 group A member 1): PMID 18079734

Targets reported both ways (1):
- JUN (Jun proto-oncogene, AP-1 transcription factor subunit): PMID 10523670, 12054430, 10849446

Targets, direction not stated (3):
- CDKL5 (cyclin dependent kinase like 5): PMID 20513142
- MECP2 (methyl-CpG binding protein 2): PMID 20513142
- VEGFA (vascular endothelial growth factor A): PMID 18450586
